Relations of Homo sapiens FBXO7 in Comparative Toxicogenomics Database, through Pathway Commons
Pathway Commons computed the links between genes from records about chemicals. Many just mean that two genes share a chemical or a treatment in the cited papers.

FBXO7 is affected by 2,2',4,4'-Tetrabromodiphenyl ether [PMID 31675489]; 2,4,6-tribromophenol [PMID 31675489]; 2,4-dibromophenyl 2,4,6-tribromophenyl ether [PMID 31675489]; 3,3',5,5'-tetrabromobisphenol A [PMID 31675489]; CGP 52608 [PMID 28238834]; N(alpha)-methyl-L-tryptophan [PMID 31054353]; azoxystrobin [PMID 33512557]; bisphenol A [PMID 31675489]; bisphenol F [PMID 31601247]; decabromodiphenyl ether [PMID 31675489]; fenpyroximate [PMID 33512557]; fulvestrant [PMID 31601247]; ivermectin [PMID 32959892]; methylmercury chloride [PMID 28001369]; methylparaben [PMID 31745603]; paracetamol [PMID 21420995]; picoxystrobin [PMID 33512557]; thimerosal [PMID 27188386]; valproic acid [PMID 17292431, 23179753, 25979313, 28001369]; vorinostat [PMID 27188386].
FBXO7 is in a complex with RORA.